MNXR163333: Pcholpf160182tg

Reaction: Phosphatidyl choline(plasmodium,C16:0,C18:2) (MNXM1093828) [side 1] = Phosphatidyl choline(plasmodium,C16:0,C18:2) (MNXM1093828) [side 2]
Mass and charge balanced. Transport between compartments.

The same reaction in each source database:
- BiGG pchol_pf_16_0_18_2tg (Pcholpf160182tg): Phosphatidyl choline(plasmodium,C16:0,C18:2) [Golgi] = Phosphatidyl choline(plasmodium,C16:0,C18:2) [cytosol]
